21 reactions in ModelSEED biochemistry, ordered through shared intermediates.

1. salutaridinol:NADP+ 7-oxidoreductase (rxn03213): NADP + Salutaridinol <=> NADPH + H+ + Salutaridine. EC 1.1.1.248
2. Acetyl-CoA:salutaridinol 7-O-acetyltransferase (rxn03231): Acetyl-CoA + Salutaridinol <=> CoA + Salutaridinol acetate. EC 2.3.1.150
3. R04769 (rxn11618): Salutaridinol acetate => Acetate + H+ + Thebaine. EC 4.2.99.d
4. thebaine,2-oxoglutarate:oxygen oxidoreductase (3-O-demethylating) (rxn03476): Thebaine <=> Oripavine. EC 1.14.11.32
5. Oripavine,2-oxoglutarate:oxygen oxidoreductase (6-O-demethylating) (rxn39413): O2 + 2-Oxoglutarate + Oripavine => CO2 + Succinate + Formaldehyde + Morphinone
6. Oripavine,2-oxoglutarate:oxygen oxidoreductase (6-O-demethylating) (rxn02627): Morphinone <=> Oripavine. EC 1.14.11.31
7. codeine:NADP+ oxidoreductase (rxn03473): NADP + Codeine <=> NADPH + H+ + Codeinone. EC 1.1.1.247
8. R05125 (rxn03474): Codeinone <=> Neopinone
9. thebaine,2-oxoglutarate:oxygen oxidoreductase (6-O-demethylating) (rxn03475): Neopinone <=> Thebaine. EC 1.14.11.31
10. thebaine,2-oxoglutarate:oxygen oxidoreductase (6-O-demethylating) (rxn39484): O2 + 2-Oxoglutarate + Thebaine => CO2 + Succinate + Formaldehyde + Neopinone. EC 1.14.11.31
11. codeine,2-oxoglutarate:oxygen oxidoreductase (3-O-demethylating) (rxn16239): O2 + 2-Oxoglutarate + Codeine => CO2 + Succinate + Formaldehyde + Morphine. EC 1.14.11.32
12. morphine:NAD+ 6-oxidoreductase (rxn02565): NAD + Morphine <=> NADH + H+ + Morphinone. EC 1.1.1.218
13. unnamed reaction (rxn46022): Acetyl-CoA + Salutaridinol <=> CoA. EC 2.3.1.150
14. morphine:NAD(P)+ 6-oxidoreductase (rxn02566): NADP + Morphine <=> NADPH + H+ + Morphinone. EC 1.1.1.218
15. (R)-reticuline:NADP+ oxidoreductase (rxn03211): NADPH + H+ + 1,2-Dehydroreticuline => NADP + (R)-Reticuline. EC 1.5.1.27
16. (R)-reticuline, NADPH:oxygen oxidoreductase (C-C phenol-coupling) (rxn03212): NADPH + O2 + H+ + (R)-Reticuline => 2 H2O + NADP + Salutaridine. EC 1.14.21.4
17. reductase, naloxone (rxn20210): Morphine + NAD-P-OR-NOP <=> H+ + Morphinone + NADH-P-OR-NOP. EC 1.1.1.218
18. RXN-8142.c (rxn24652): 2 H+ + 1,2-Dehydroreticuline => (+)-Reticuline
19. unnamed reaction (rxn40652): O2 + (+)-Reticuline + Reduced flavin <=> 2 H2O + H+ + 1,2-Dehydroreticuline + Flavin. EC 1.14.19.54
20. thebaine,2-oxoglutarate:oxygen oxidoreductase (3-O-demethylating) (rxn39485): O2 + 2-Oxoglutarate + Thebaine => CO2 + Succinate + Formaldehyde + Oripavine. EC 1.14.11.32
21. unnamed reaction (rxn46492): O2 + (R)-Reticuline + Reduced flavin <=> 2 H2O + H+ + Salutaridine + Flavin. EC 1.14.19.67

Name of this MetaCyc pathway: morphine biosynthesis
Classes: Isoquinoline and Benzylisoquinoline Alkaloid Biosynthesis; Alkaloid Biosynthesis; Nitrogen-Containing Secondary Compound Biosynthesis; Secondary Metabolite Biosynthesis